SMC5: innate immunity interactions
Curated in InnateDB. Organism: Homo sapiens.

ZNF597 interacts with SMC5 (physical association). anti tag coimmunoprecipitation, epithelial cell, embryonic kidney cell line, PMID 26186194